Shikimic acid biosynthetic pathway as a precursor for essential amino acids in plants, fungi and bacteria
Rational Discovery of (+) (S) Abscisic Acid as a Potential Antifungal Agent: a Repurposing Approach. Mohammed A. Khedr, et al. Sci Rep. 2018;8:8565. PMC5986790, F1
